Text mining of the figure suggests these Homo sapiens genes: NOTCH2, MYD88, IRAK4, IRAK1, TRAF6, CARD11, MALT1, BCL10, BCR, SYK, BTK, BLNK, CD19, LYN, MTOR
Text mining of the figure suggests these Mus musculus genes: Notch2, Myd88, Irak4, Irak1, Traf6, Card11, Malt1, Bcl10, Bcr, Syk, Btk, Blnk, Cd19, Lyn, Mtor

Caption: The NF-κB pathway plays a critical role in the development of MZL and can be activated by various mechanisms. BCR signaling dysregulation is a hallmark of MZL and can mimic antigen dependent BCR activation. Upon activation of BCR, SRC family proteins (i.e., LYN) phosphorylate the ITAMs of CD79A/B, which signals the recruitment of SYK in order to augment signaling. LYN is also able to activate and recruit PI3K pathway. BTK is then activated by LYN and SYK kinases, and in turn phosphorylates PLCγ2, leading to the proteolysis of PIP2 into DAG and IP3, triggering an influx of calcium into the cytoplasm that goes on to activate PKCβ. PKCβ phosphorylates CARD11, which then goes on to form the CBM complex with BCL10 and MALT1, eventually leading to downstream NF-κB activation. MYD88 L265P mutations leads to lymphomagenesis through activation of the TLR and IL1R pathways independent of ligand stimulation. Additional mutations and overexpression in other proteins involved in BCR signaling and interrelated pathways include CARD11, TNFAIP3, SYK, NOTCH2.
Paper: Targeting pathogenic mechanisms in marginal zone lymphoma: from concepts and beyond. Jennifer K. Lue, et al. Ann Lymphoma. ;4:7. PMC7611845, F1
Pathway figure: Driver pathways in the pathogenesis of marginal zone lymphoma
